MNXR168596: reaction in the MetaNetX namespace

Reaction: N-octadecanoyl-(4R)-hydroxysphinganine + H2O = (4R)-hydroxysphinganine + octadecanoate
Mass and charge balanced.
Compounds:
- N-octadecanoyl-(4R)-hydroxysphinganine (MNXM107120; chebi:67035), C36H73NO4, charge 0, SMILES CCCCCCCCCCCCCCCCCC(=O)N[C@@H](CO)[C@H](O)[C@H](O)CCCCCCCCCCCCCC
- H2O (WATER; mnx:WATER), H2O, charge 0, SMILES [H]O[H]
- (4R)-hydroxysphinganine (MNXM1104918; chebi:64124), C18H40NO3, charge 1, SMILES CCCCCCCCCCCCCC[C@@H](O)[C@@H](O)[C@@H]([NH3+])CO
- octadecanoate (MNXM236; chebi:25629), C18H35O2, charge -1, SMILES CCCCCCCCCCCCCCCCCC(=O)[O-]

The same reaction in each source database:
- Rhea 45012: N-octadecanoyl-(4R)-hydroxysphinganine + H2O = (4R)-hydroxysphinganine + octadecanoate
